Organism: Rattus norvegicus
Source: iPTMnet
Note: the organism is that of the substrates

Substrates (phosphorylation sites) (6):
- Pak1 (p21 (RAC1) activated kinase 1): T422 (UniProt); PMID 22669945
- Rps6kb1 (ribosomal protein S6 kinase B1): T252 (UniProt); PMID 9632736
- Prkcb (protein kinase C, beta): T500 (UniProt); PMID 21215369
- Mapt (microtubule-associated protein tau): S513 (UniProt); S707 (UniProt); S715 (UniProt); PMID 22673903
- Sgk1 (serum/glucocorticoid regulated kinase 1): T256 (UniProt); PMID 10357815
- Rps6ka1 (ribosomal protein S6 kinase A1): S221 (UniProt); PMID 10480933

Enzyme: PDPK1
